MNXR207149: reaction in the MetaNetX namespace

Reaction: H(+) (MNXM1) [side 1] + ADP (MNXM40333) [side 1] + taurochenodeoxycholate (MNXM731821) [side 2] + phosphate (MNXM9) [side 1] = ATP (MNXM3) [side 1] + taurochenodeoxycholate (MNXM731821) [side 1] + H2O (WATER) [side 1]
Mass and charge balanced. Transport between compartments.

The same reaction in each source database:
- VMH r1028: Water [cytosol] + ATP [cytosol] + taurochenodeoxycholate [cytosol] => h [cytosol] + ADP [cytosol] + hydrogenphosphate [cytosol] + taurochenodeoxycholate [extracellular]
- VMH r1029: Water [peroxisome] + ATP [peroxisome] + taurochenodeoxycholate [peroxisome] => h [peroxisome] + ADP [peroxisome] + hydrogenphosphate [peroxisome] + taurochenodeoxycholate [extracellular]
